Reaction: 2 formaldehyde + 2 Cytochrome c2 + O2 = 2 H(+) + 2 formate + 2 Cytochrome c
Mass and charge balanced.
Compounds:
- formaldehyde (MNXM1364673; chebi:16842), CH2O, charge 0, SMILES [H]C([H])=O
- Cytochrome c2 (MNXM731962; seedM:cpd00110), C42H42FeN8O8S2*4, charge -2, SMILES [*]NC(=O)[C@H](CSC(C)C1=C(C)C2=N/C1=C\C1=C(C)C(CCC(=O)[O-])=C3/C=C4\N=C(/C=C5/C(C)=C(C(C)SC[C@H](NC([*])=O)C(=O)N[*])/C(=C/2)N5[Fe]N13)C(C)=C4CCC(=O)[O-])NC([*])=O
- O2 (MNXM735438; chebi:15379), O2, charge 0, SMILES O=O
- H(+) (MNXM1; mnx:PROTON), H, charge 1, SMILES [H+]
- formate (MNXM39; chebi:15740), CHO2, charge -1, SMILES [H]C(=O)[O-]
- Cytochrome c (MNXM731963; seedM:cpd00410), C42H42FeN8O8S2*4, charge -2, SMILES [*]NC(=O)[C@H](CSC(C)C1=C(C)C2=N/C1=C\C1=C(C)C(CCC(=O)[O-])=C3/C=C4\N=C(/C=C5/C(C)=C(C(C)SC[C@H](NC([*])=O)C(=O)N[*])/C(=C/2)N5[Fe]N13)C(C)=C4CCC(=O)[O-])NC([*])=O

The same reaction in each source database:
- ModelSEED: O2 + 2 Formaldehyde + 2 Cytochrome c2+ = 2 Formate + 2 H+ + 2 Cytochrome c

Names: quinohemoprotein alcohol dehydrogenase; FALDDH
EC numbers: 1.1.99.8 (Transferred entry: 1.1.2.7 and 1.1.2.8)
Source identifiers: ModelSEED rxn12745
MetaNetX MNXR142491
